MNXR136458: rbs_192

Reaction: beta-keto-acyl-ACP(n+2) + NADPH = D-3-hydroxy-acyl-ACP(n+2) + NADP(+)
Not balanced or not checked.
Compounds:
- beta-keto-acyl-ACP(n+2) (MNXM10809; seedM:cpd16135)
- NADPH (MNXM738702; chebi:57783), C21H26N7O17P3, charge -4, SMILES NC(=O)C1=CN([C@@H]2O[C@H](COP(=O)([O-])OP(=O)([O-])OC[C@H]3O[C@@H](N4C=NC5=C4N=CN=C5N)[C@H](OP(=O)([O-])[O-])[C@@H]3O)[C@@H](O)[C@H]2O)C=CC1
- D-3-hydroxy-acyl-ACP(n+2) (MNXM11262; seedM:cpd16151)
- NADP(+) (MNXM5; chebi:58349), C21H25N7O17P3, charge -3, SMILES NC(=O)C1=CC=C[N+]([C@@H]2O[C@H](COP(=O)([O-])OP(=O)([O-])OC[C@H]3O[C@@H](N4C=NC5=C4N=CN=C5N)[C@H](OP(=O)([O-])[O-])[C@@H]3O)[C@@H](O)[C@H]2O)=C1

The same reaction in each source database:
- ModelSEED rxn11071 (rbs_192): NADPH + beta-keto-acyl-ACP(n+2) = NADP + D-3-hydroxy-acyl-ACP(n+2)
